DNAH11
Type: protein
Organism: Homo sapiens
Identifier: Q96DT5
Protein name: Dynein axonemal heavy chain 11

Curated causal relations that act on it:
CFAP53 (Cilia- and flagella-associated protein 53) up-regulates the activity of DNAH11 by binding.
  Evidence (PMID 33347437; Mus musculus, embryo): CFAP53 likely facilitates the transport of TTC25 and the dyneins into cilia. CFAP53 at the centriolar satellites may form a complex with TTC25 and ODAs, including DNAH5 and DNAH11, and regulate their trafficking into the cilium (Fig 10B).

FOXJ1 (Forkhead box protein J1) increases the expression of DNAH11 by transcriptional regulation.
  Evidence (PMID 23822649; Homo sapiens, basal cell): FOXJ1 expression in basal cells induced the expression of a panel of cilia-associated genes, including centrin 2 (CETN2); dynein, axonemal, heavy chain 11 (DNAH11); dynein, axonemal, intermediate chain 1 (DNAI1); dynein, axonemal, light intermediate chain 1 (DNALI1); EF-hand domain, C-terminal, containing 1 (EFHC1); sperm associated antigen 6 (SPAG6); tektin 1 (TEKT1), TEKT2 and tubulin, alpha 1a (TUBA1A; Figure 3C and Additional file 2: Table S1).